RBMY2FP (RNA binding motif protein, Y-linked, family 2, member F pseudogene)
Signalling relations curated in SPIKE. Organism: Homo sapiens.

Interacts with: SRSF3 (Y2H) [PMID 10823932]